enabled by mrpl24 Drer
Organism: Danio rerio
Type: Gene Ontology causal activity model
Gene products: mrpl24

Activities:
1. activity of mrpl24 [mutant phenotype: PMID 32344152]
   part of: cellular respiration [PMID 32344152]
2. activity of mrpl24 [mutant phenotype: PMID 32344152]
   part of: ATP biosynthetic process [PMID 32344152]